Candidate Homo sapiens genes, from OCR of the figure and alias matching: RBP5, CES2, RBP2, RBP4, TTR, TFRC, STRA6, RBP1, TF, GNAS, VIPR1, CFP, C3, CFH, GNG2, ADCYAP1, CFB, CFD, ADCYAP1R1

Caption: The protein–protein interaction network of proteins corresponding to the high-PACAP (pituitary adenylate cyclase-activating polypeptide)-concentration group. Colour indicates proteins take part in retinol binding (blue), adenylate cyclase-modulating G protein-coupled receptor signalling pathway (red), complement activation and alternative pathway (green). White colour indicates the second shell of interactors. Our input: ADCYAP1: pituitary adenylate cyclase-activating polypeptide; CFB: complement factor B; RBP4: retinol-binding protein 4; TF: transferrin.
Paper: Relationship between Plasma Pituitary Adenylate Cyclase-Activating Polypeptide (PACAP) Level and Proteome Profile of Cows. Levente Czegledi, et al. Animals (Basel). 2022 Jun;12(12):1559. PMC9219453, F5
Pathway figure: Relationship between Plasma Pituitary Adenylate Cyclase-Activating Polypeptide (PACAP) Level and Proteome Profile of Cows
